Subunit: GUSB
Organism: Homo sapiens

Complexes listed under this subunit:
- GUSB x2 [PDB; PDB:3hn3, PDB:1bhg]
- Egasyn-glucuronidase complex: GUSB, CES1 [Compleat; PMID 7744842]